Chlorpyrifos
Helicoverpa armigera, Comparative Toxicogenomics Database, MeSH D004390

Effects on cell and tissue processes:
- [Chlorpyrifos results in increased positive regulation of peptidase activity] which results in increased aminopeptidase activity, in Digestive System (PMID 25284010)
- [Chlorpyrifos results in increased positive regulation of kinase activity] which results in increased arginine kinase activity, in Digestive System (PMID 25284010)
- [[Chlorpyrifos co-treated with Dichlorvos co-treated with cypermethrin] results in increased positive regulation of transferase activity] which results in increased glutathione transferase activity, in Tissues (PMID 28923727)
- [Chlorpyrifos results in increased positive regulation of oxidoreductase activity] which results in increased NADPH dehydrogenase activity, in Digestive System (PMID 25284010)
- Chlorpyrifos results in increased negative regulation of multicellular organism growth, in Body Regions (PMID 25284010)
- Chlorpyrifos results in increased positive regulation of endopeptidase activity, in Digestive System (PMID 25284010)
- Chlorpyrifos results in increased positive regulation of kinase activity, in Digestive System (PMID 25284010)
- Chlorpyrifos results in increased positive regulation of oxidoreductase activity, in Digestive System (PMID 25284010)
- Chlorpyrifos results in increased positive regulation of peptidase activity, in Digestive System (PMID 25284010)
- [Chlorpyrifos co-treated with Dichlorvos co-treated with cypermethrin] results in increased positive regulation of transferase activity, in Tissues (PMID 28923727)
- [Piperonyl Butoxide affects response to insecticide] which results in decreased susceptibility to Chlorpyrifos, in Body Regions (PMID 30765054)
